Pik3cd: innate immunity interactions
Curated in InnateDB. Organism: Mus musculus.

Pik3cd physically associates with Tlr4 (physical association). anti bait coimmunoprecipitation, macrophage, ascites, PMID 25022365